Organism: Homo sapiens
Source: CollecTRI2
Regulator class: DNA-binding transcription factor
Content: signed links from curated resources and from text mining of abstracts (ExTRI2); counts in brackets are statements of an increase or a decrease

Activated targets (2):
- ANGPTL4 (angiopoietin like 4): ExTRI2 (2 up, 0 down); PMID 32059999, 37795536
- BBC3 (BCL2 binding component 3): ExTRI2; PMID 28559996

Repressed targets (6):
- BAX (BCL2 associated X, apoptosis regulator): ExTRI2 (0 up, 2 down); PMID 31648104, 28559996
- BCL2 (BCL2 apoptosis regulator): ExTRI2 (1 up, 1 down); PMID 28559996, 31648104
- CASP3 (caspase 3): ExTRI2; PMID 28559996
- CCND1 (cyclin D1): ExTRI2; PMID 26722361
- WT1 (WT1 transcription factor): ExTRI2; PMID 17056598
- ZMYND11 (zinc finger MYND-type containing 11): ExTRI2 (0 up, 2 down); PMID 17127430

Targets with no sign in the literature, given a positive sign by the database's default rules (2):
- TWIST1 (twist family bHLH transcription factor 1): ExTRI2; PMID 28351300
- SNAI2 (snail family transcriptional repressor 2): ExTRI2; PMID 28351300

Regulator: ZHX1 (zinc fingers and homeoboxes 1)
